PARP2-SMAD3 complex
Homo sapiens, CORUM

TGFbeta induces formation of endogenous complexes between Smads and PARP-1/2 in HaCaT cells. Smads interact with and activate auto-ADP-ribosylation of both PARP-1 and PARP-2. PARP-2, similar to PARP-1, negatively regulates specific TGFbeta target genes (fibronectin, Smad7) and Smad transcriptional responses.

Functions: nucleus; regulation of DNA-templated transcription; regulation of gene expression; regulation of cell population proliferation; protein poly-ADP-ribosylation; response to transforming growth factor beta
Cell line: HaCaT cells
Purification: coimmunoprecipitation; proximity ligation assay
Reference: PMID 25133494

Subunits (2):
- PARP2 (poly(ADP-ribose) polymerase 2): Poly [ADP-ribose] polymerase 2
- SMAD3 (SMAD family member 3): Mothers against decapentaplegic homolog 3
